Hydroxylamine
Bos taurus, Comparative Toxicogenomics Database, MeSH D019811

Interactions in context:
- Hydroxylamine inhibits the reaction [chloroacetaldehyde results in increased metabolism of ALB protein] (PMID 23220588)
